CUBNP2 (Homo sapiens): relations recorded in Comparative Toxicogenomics Database

CUBNP2 is affected by S-(1,2-dichlorovinyl)-L-cysteine [PMID 35811015]; lipopolysaccharide [PMID 35811015].